Pathway figure: Providing a Helping Hand: Metabolic Regulation of T Follicular Helper Cells and Their Association With Disease
Paper: Providing a Helping Hand: Metabolic Regulation of T Follicular Helper Cells and Their Association With Disease. Colleen L. Mayberry, et al. Front Immunol. 2022;13:864949. PMC9047778, F2
Candidate Homo sapiens genes, from OCR of the figure and alias matching: CXCR5, MTOR, BCL6, CD28, ICOS
Candidate Mus musculus genes, from OCR of the figure and alias matching: Cxcr5, Mtor, Bcl6, Cd28, Icos

Caption: Metabolic pathways in T cells and Tfh-specific alterations. Several signaling networks underly cellular metabolism. Glucose is broken down to produce glycolysis and two ATP molecules in a process known as Glycolysis. Glycolytic intermediates support the pentose phosphate pathway for generation of nucleotides. The pyruvate produced during glycolysis is either converted into lactate or Acetyl-CoA, the latter is subsequently funneled into the tricarboxylic acid (TCA) cycle. Glutaminolysis also fuels the TCA cycle through the breakdown of glutamine into α-ketoglutarate (α-KG). Products of the TCA cycle, along with the oxidation of fatty acids (FAO), support the electron transport chain (ETC) which is coupled with OXPHOS for the generation of over 30 ATP molecules. When in excess, Reactive oxygen species (ROS) generated by the ETC, induce cellular oxidative stress, promoting apoptotic signaling. Several Tfh signaling pathways either promote or inhibit select metabolic pathways. Lipid metabolism, responsible for the generation of lipids, promotes expression of CXCR5 on the cell surface. Bcl6 can repress the transcription of several glycolytic intermediates, thought to prevent differentiation of alternative T cell subtypes, while TCR, CD28, and ICOS signaling in Tfh potently activate glycolysis through PI3K-linked activation of mTOR signaling. Created with BioRender.com.
